# Taurochenodesoxycholic acid
Organism: Homo sapiens

Receptors in cell-cell communication lists:
NR1H4 (Bile acid receptor): listed by MetaLinksDB; metabolite binding; score 473
SLCO1B1 (Solute carrier organic anion transporter family member 1B1): listed by MetaLinksDB; metabolite activation; score 915